MNXR196987: biphenyl-2,3-diol 1,2-dioxygenase

Reaction: (2Z,4E)-2-hydroxy-6-oxo-6-phenoxyhexa-2,4-dienoate + H(+) = diphenyl ether 2,3-diol + O2
Mass and charge balanced.
Compounds:
- (2Z,4E)-2-hydroxy-6-oxo-6-phenoxyhexa-2,4-dienoate (MNXM1368556; metacycM:CPD-18748), C12H9O5, charge -1, SMILES O=C(/C=C/C=C(\O)C(=O)[O-])OC1=CC=CC=C1
- H(+) (MNXM1; mnx:PROTON), H, charge 1, SMILES [H+]
- diphenyl ether 2,3-diol (MNXM164737; metacycM:CPD-18741), C12H10O3, charge 0, SMILES OC1=C(O)C(OC2=CC=CC=C2)=CC=C1
- O2 (MNXM735438; chebi:15379), O2, charge 0, SMILES O=O
EC numbers: 1.13.11.39 (biphenyl-2,3-diol 1,2-dioxygenase)

The same reaction in each source database:
- MetaCyc RXN-17343: diphenyl ether 2,3-diol + dioxygen => (2Z,4E)-2-hydroxy-6-oxo-6-phenoxyhexa-2,4-dienoate + H+
